A human gene variant entry

## Variations
mutations; OmimVar: 176763

## Networks
Cobalamin transport and metabolism (nt06538)

## Diseases
Methylmalonic aciduria and homocystinuria (H02221)

This variant is PRDX1 mutation.
KEGG variant 5052v1, Homo sapiens
Type: 
Gene: PRDX1  peroxiredoxin-1

## References
Gueant JL et al. APRDX1 mutant allele causes a MMACHC secondary epimutation in cblC patients. Nat Commun 9:67 (2018) doi:10.1038/s41467-017-02306-5
